One subsystem of iB21_1397, a genome-scale metabolic model of Escherichia coli BL21(DE3): 11 reactions and 13 genes.

reaction | equation | compartment | EC | gene rule | PMID
6-phosphogluconate dehydratase | 6-Phospho-D-gluconate → 2-Dehydro-3-deoxy-D-gluconate 6-phosphate + H2O | cytosol | 4.2.1.12 | edd [B21_01810] | -
2-dehydro-3-deoxy-phosphogluconate aldolase | 2-Dehydro-3-deoxy-D-gluconate 6-phosphate → Glyceraldehyde 3-phosphate + Pyruvate | cytosol | 4.1.2.14, 4.1.2.55 | eda [B21_01809] | -
Transaldolase | Glyceraldehyde 3-phosphate + Sedoheptulose 7-phosphate ⇌ D-Erythrose 4-phosphate + D-Fructose 6-phosphate | cytosol | 2.2.1.2 | talA [B21_02317] or talB [B21_00008] | -
Sedoheptulose 1,7-bisphosphate D-glyceraldehyde-3-phosphate-lyase | Sedoheptulose 1,7-bisphosphate ⇌ Dihydroxyacetone phosphate + D-Erythrose 4-phosphate | cytosol | 4.1.2.13 | fbaA [B21_02719] | -
Transketolase | D-Erythrose 4-phosphate + D-Xylulose 5-phosphate ⇌ D-Fructose 6-phosphate + Glyceraldehyde 3-phosphate | cytosol | 2.2.1.1 | tktB [B21_02318] | -
Transketolase | Alpha-D-Ribose 5-phosphate + D-Xylulose 5-phosphate ⇌ Glyceraldehyde 3-phosphate + Sedoheptulose 7-phosphate | cytosol | 2.2.1.1 | tktB [B21_02318] | -
Phosphofructokinase (s7p) | ATP + Sedoheptulose 7-phosphate → ADP + H+ + Sedoheptulose 1,7-bisphosphate | cytosol | 2.7.1.11 | pfkA [B21_03750] | -
Glucose 6-phosphate dehydrogenase | D-Glucose 6-phosphate + Nicotinamide adenine dinucleotide phosphate ⇌ 6-phospho-D-glucono-1,5-lactone + H+ + Nicotinamide adenine dinucleotide phosphate - reduced | cytosol | 1.1.1.363, 1.1.1.49 | zwf [B21_01811] | -
Phosphogluconate dehydrogenase | 6-Phospho-D-gluconate + Nicotinamide adenine dinucleotide phosphate → CO2 + Nicotinamide adenine dinucleotide phosphate - reduced + D-Ribulose 5-phosphate | cytosol | 1.1.1.44, 1.1.1.351 | gnd [B21_01917] | -
Ribulose 5-phosphate 3-epimerase | D-Ribulose 5-phosphate ⇌ D-Xylulose 5-phosphate | cytosol | 5.1.3.1 | sgcE [B21_04128] or rpe [B21_03190] | -
Ribose-5-phosphate isomerase | Alpha-D-Ribose 5-phosphate ⇌ D-Ribulose 5-phosphate | cytosol | 5.3.1.6 | rpiA [B21_02708] or rpiB [B21_03922] | -

Genes: fbaA, eda, edd, zwf, gnd, pfkA, sgcE, rpe, rpiA, rpiB, talA, talB, tktB

Subsystem: Pentose Phosphate Pathway